MNXR157515: Galactose lipoteichoic acid ligase

Reaction: Lipoteichoic acid n16 with 0 38 ala and 062 gal + 980 UDP = Lipoteichoic acid n16 with 038 ala substitutions + 980 UDP-alpha-D-galactose
Not balanced or not checked.
Compounds:
- Lipoteichoic acid n16 with 0 38 ala and 062 gal (MNXM1092214; biggM:LTAAlaGal_LLA)
- UDP (MNXM1102128; chebi:58223), C9H11N2O12P2, charge -3, SMILES O=C1C=CN([C@@H]2O[C@H](COP(=O)([O-])OP(=O)([O-])[O-])[C@@H](O)[C@H]2O)C(=O)N1
- Lipoteichoic acid n16 with 038 ala substitutions (MNXM1092218; biggM:LTAala_LLA)
- UDP-alpha-D-galactose (MNXM1104754; chebi:66914), C15H22N2O17P2, charge -2, SMILES O=C1C=CN([C@@H]2O[C@H](COP(=O)([O-])OP(=O)([O-])O[C@H]3O[C@H](CO)[C@H](O)[C@H](O)[C@H]3O)[C@@H](O)[C@H]2O)C(=O)N1

The same reaction in each source database:
- BiGG GALTAL (Galactose lipoteichoic acid ligase): 9.8 H+ + 9.8 UDP C9H11N2O12P2 + 0.01 Lipoteichoic acid  n16  with 0 38 ala and 062 gal = 9.8 UDPgalactose + 0.01 Lipoteichoic acid  n16  with 038 ala substitutions
